EC 2.3.1.B43: protein-lysine desuccinylase (NAD+) (BRENDA) (part 2 of 6)

Geng, Y.Q.; Li, T.T.; Liu, X.Y.; Li, Z.H.; Fu, Y.C. SIRT1 and SIRT5 activity expression and behavioral responses to calorie restriction (2011), J. Cell. Biochem., 112, 3755-3761.
Organisms: Rattus norvegicus
Protein: Sirt5 (Q68FX9)
Expression: up-regulated (enhanced expression of SIRT5 in the cerebral tissue of calorie restriction rats compared with rats that remained fed ad libitum)
Localisation: cytoplasm (mainly distributed in the cytoplasm of Purkinje cells); nucleus (predominantly nuclear in neurons)
Source tissue: cerebellar cortex (in the cerebellar cortex, SIRT5 can be found in Purkinje cells, and is mainly distributed in the cytoplasm, but is not markedly expressed in the molecular layer or granular layer cells); cerebellar Purkinje cell; neuron (predominantly nuclear)
Names used: SIRT5

Madsen, A.S.; Olsen, C.A. Substrates for efficient fluorometric screening employing the NAD-dependent sirtuin 5 lysine deacylase (KDAC) enzyme (2012), J. Med. Chem., 55, 5582-5590.
Organisms: Homo sapiens
Protein: SIRT5 (Q9NXA8)
Substrates and products: no activity with Ac-Leu-Gly-(N6-acetyl)Lys-7-amido-4-methylcoumarin; NAD+ + Ac-(N6-methylmalonyl)Lys-(7-amido-4-methylcoumarin) -> nicotinamide + Ac-Lys-7-amido-4-methylcoumarin + 2'-O-methylmalonyl-ADP-ribose; NAD+ + Ac-(N6-succinyl)Lys-7-amido-4-methylcoumarin -> nicotinamide + Ac-Lys-7-amido-4-methylcoumarin + 2'-O-succinyl-ADP-ribose; NAD+ + Ac-Leu-Gly-(N6-malonyl)Lys-7-amido-4-methylcoumarin -> nicotinamide + Ac-Leu-Gly-Lys-7-amido-4-methylcoumarin + 2'-O-malonyl-ADP-ribose; NAD+ + Ac-Leu-Gly-(N6-succinyl)Lys-7-amido-4-methylcoumarin -> nicotinamide + Ac-Leu-Gly-Lys-7-amido-4-methylcoumarin + 2'-O-succinyl-ADP-ribose
Inhibitors (-): suramin
KM: 0.033 mM for Ac-Leu-Gly-(N6-succinyl)Lys-7-amido-4-methylcoumarin (pH 8.0, 37°C); 0.084 mM for Ac-(N6-succinyl)Lys-7-amido-4-methylcoumarin (pH 8.0, 37°C); 0.15 mM for NAD+ (cosubstrate: Ac-(N6-succinyl)Lys-7-amido-4-methylcoumarin, pH 8.0, 37°C)
kcat: 0.009 s-1 for Ac-(N6-succinyl)Lys-7-amido-4-methylcoumarin (pH 8.0, 37°C); 0.03 s-1 for Ac-Leu-Gly-(N6-succinyl)Lys-7-amido-4-methylcoumarin (pH 8.0, 37°C)
kcat/KM: 0.11 mM-1 s-1 for Ac-(N6-succinyl)Lys-7-amido-4-methylcoumarin (pH 8.0, 37°C); 0.92 mM-1 s-1 for Ac-Leu-Gly-(N6-succinyl)Lys-7-amido-4-methylcoumarin (pH 8.0, 37°C)
Names used: sirtuin 5 lysine deacylase

Zhao, K.; Chai, X.; Marmorstein, R. Structure and substrate binding properties of cobB, a Sir2 homolog protein deacetylase from Escherichia coli (2004), J. Mol. Biol., 337, 731-741.
Organisms: Escherichia coli
Protein: cobB (P75960)
Metals and ions: Zn2+ (the zinc-binding domain of the sirtuin proteins may play a similar role in substrate-specific recognition)
Crystal structure: crystals of native and selenomethionine-derivatized cobB are grown at room temperature using the hanging-drop, vapor-diffusion method. The crystal structure of the Escherichia coli cobB core domain (residues 40274) in complex with an 11-residue peptide containing residues 1219 of histone H4 and acetylated at lysine 16 is determined by a combination of Zn2+ and Se multiwavelength anomalous diffraction to 1.96 A resolution
Cloning: overexpression in Escherichia coli BL21
Names used: CobB

Schlicker, C.; Gertz, M.; Papatheodorou, P.; Kachholz, B.; Becker, C.F.; Steegborn, C. Substrates and regulation mechanisms for the human mitochondrial sirtuins Sirt3 and Sirt5 (2008), J. Mol. Biol., 382, 790-801.
Organisms: Homo sapiens
Protein: SIRT5 (Q9NXA8)
Substrates and products: Sirt5 does not deacetylate glutamate dehydrogenase or isocitrate dehydrogenase 2; NAD+ + [cytochrome c]-N6-acetyl-L-lysine -> nicotinamide + [cytochrome c]-L-lysine + 2'-O-acetyl-ADP-ribose
Localisation: mitochondrion (Sirt5 can be translocated into the mitochondrial intermembrane space, but also into the matrix)
Names used: SIRT5

Szczepankiewicz, B.G.; Dai, H.; Koppetsch, K.J.; Qian, D.; Jiang, F.; Mao, C.; Perni, R.B. Synthesis of carba-NAD and the structures of its ternary complexes with SIRT3 and SIRT5 (2012), J. Org. Chem., 77, 7319-7329.
Organisms: Homo sapiens
Protein: SIRT5 (Q9NXA8)
Crystal structure: hanging drop vapor diffusion method at 18°C. X-ray crystal structures of the ternary complex of SIRT5 bound to a peptide substrate and carba-NAD+ (an unreactive NAD+ analogue)
Names used: SIRT5

AbouElfetouh, A.; Kuhn, M.L.; Hu, L.I.; Scholle, M.D.; Sorensen, D.J.; Sahu, A.K.; Becher, D.; Antelmann, H.; Mrksich, M.; Anderson, W.F.; Gibson, B.W.; Schilling, B.; Wolfe, A.J. The E. coli sirtuin CobB shows no preference for enzymatic and nonenzymatic lysine acetylation substrate sites (2015), Microbiologyopen, 4, 66-83.
Organisms: Escherichia coli
Protein: cobB (P75960)
Natural substrates and products: NAD+ + [protein]-N6-acetyl-L-lysine -> nicotinamide + [protein]-L-lysine + 2'-O-acetyl-ADP-ribose (the enzyme regulates protein function in diverse and often essential cellular processes, most notably translation)
Substrates and products: NAD+ + [protein]-N6-acetyl-L-lysine -> nicotinamide + [protein]-L-lysine + 2'-O-acetyl-ADP-ribose (the enzyme can deacetylate acetyllysine independently whether the acetyl donor is acetyl-Coenzyme A or acetyl phosphate. Linear sequences alone are inadequate to predict CobB substrates and that structural analyses are necessary. CobB substrate acetyllyines appear to be located near the surface of the protein on a)
Function: physiological function (the enzyme regulates protein function in diverse and often essential cellular processes, most notably translation. CobB is the predominate deacetylase in Escherichia coli loop or a helix that protrudes into the solution and thus in position to be an easily accessible target)
Names used: CobB

Peng, C.; Lu, Z.; Xie, Z.; Cheng, Z.; Chen, Y.; Tan, M.; Luo, H.; Zhang, Y.; He, W.; Yang, K.; Zwaans, B.M.; Tishkoff, D.; Ho, L.; Lombard, D.; He, T.C.; Dai, J.; Verdin, E.; Ye, Y.; Zhao, Y. The first identification of lysine malonylation substrates and its regulatory enzyme (2011), Mol. Cell. Proteomics, 10, M111.012658.
Organisms: Mus musculus
Protein: Sirt5 (Q8K2C6)
Natural substrates and products: NAD+ + [protein]-N6-malonyl-L-lysine -> nicotinamide + [protein]-L-lysine + 2'-O-malonyl-ADP-ribose; NAD+ + [protein]-N6-succinyl-L-lysine -> nicotinamide + [protein]-L-lysine + 2'-O-succinyl-ADP-ribose
Substrates and products: Sirt5 shows negligible activity toward lysine deacetylation; NAD+ + AFNQG(N6-malonyl)KIFK -> nicotinamide + AFNQGKIFK + 2'-O-malonyl-ADP-ribose; NAD+ + AYVDDTPAEQM(N6-malonyl)KAER -> nicotinamide + AYVDDTPAEQMKAER + 2'-O-malonyl-ADP-ribose; NAD+ + DSYVGDEAQSDSYVGDEAQS(N6-malonyl)KR -> nicotinamide + DSYVGDEAQSDSYVGDEAQSKR + 2'-O-malonyl-ADP-ribose; NAD+ + ETGVDLT(N6-succinyl)KDNMALQR -> nicotinamide + ETGVDLTKDNMALQR + 2'-O-succinyl-ADP-ribose; NAD+ + IEEELGS(N6-malonyl)KAK -> nicotinamide + IEEELGSKAK + 2'-O-malonyl-ADP-ribose; NAD+ + SQG(N6-succinyl)KVLQATVV -> nicotinamide + SQGKVLQATVV + 2'-O-succinyl-ADP-ribose; NAD+ + TAIG(N6-malonyl)KAGYTDK -> nicotinamide + TAIGKAGYTDK + 2'-O-malonyl-ADP-ribose; NAD+ + VLLPEYGGT(N6-succinyl)KVVLDDK -> nicotinamide + VLLPEYGGTKVVLDDK + 2'-O-succinyl-ADP-ribose
Inhibitors (-): nicotinamide (inhibits demalonylation and desuccinylation activity)
Names used: SIRT5

Colak, G.; Xie, Z.; Zhu, A.Y.; Dai, L.; Lu, Z.; Zhang, Y.; Wan, X.; Chen, Y.; Cha, Y.H.; Lin, H.; Zhao, Y.; Tan, M. Identification of lysine succinylation substrates and the succinylation regulatory enzyme CobB in Escherichia coli (2013), Mol. Cell. Proteomics, 12, 3509-3520.
Organisms: Escherichia coli
Substrates and products: the enzyme shows dual enzymatic activities to catalyze the removal of two structurally different lysine acyl groups, acetyl and succinyl, from the modified lysine residues; NAD+ + [histone H3 K9 peptide]-N6-acetyl-L-lysine -> nicotinamide + [histone H3 K9 peptide]-L-lysine + 2'-O-acetyl-ADP-ribose; NAD+ + [histone H3 K9 peptide]-N6-succinyl-L-lysine -> nicotinamide + [histone H3 K9 peptide]-L-lysine + 2'-O-succinyl-ADP-ribose
KM: 0.0147 mM for [histone H3 K9 peptide]-N6-acetyl-L-lysine (pH 8.0, 37°C, mutant enzyme Y92F); 0.0151 mM for [histone H3 K9 peptide]-N6-acetyl-L-lysine (pH 8.0, 37°C, wild-type enzyme); 0.02 mM for [histone H3 K9 peptide]-N6-acetyl-L-lysine (pH 8.0, 37°C, mutant enzyme R95M); 0.086 mM for [histone H3 K9 peptide]-N6-succinyl-L-lysine (pH 8.0, 37°C, wild-type enzyme)
kcat: 0.052 s-1 for [histone H3 K9 peptide]-N6-acetyl-L-lysine (pH 8.0, 37°C, mutant enzyme Y92F); 0.059 s-1 for [histone H3 K9 peptide]-N6-acetyl-L-lysine (pH 8.0, 37°C, mutant enzyme R95M); 0.135 s-1 for [histone H3 K9 peptide]-N6-acetyl-L-lysine (pH 8.0, 37°C, wild-type enzyme); 0.242 s-1 for [histone H3 K9 peptide]-N6-succinyl-L-lysine (pH 8.0, 37°C, wild-type enzyme)
kcat/KM: 0.022 mM-1 s-1 for [histone H3 K9 peptide]-N6-succinyl-L-lysine (pH 8.0, 37°C, mutant enzyme R95M); 0.067 mM-1 s-1 for [histone H3 K9 peptide]-N6-succinyl-L-lysine (pH 8.0, 37°C, mutant enzyme Y92F); 2.8 mM-1 s-1 for [histone H3 K9 peptide]-N6-succinyl-L-lysine (pH 8.0, 37°C, wild-type enzyme); 3 mM-1 s-1 for [histone H3 K9 peptide]-N6-acetyl-L-lysine (pH 8.0, 37°C, mutant enzyme R95M); 3.5 mM-1 s-1 for [histone H3 K9 peptide]-N6-acetyl-L-lysine (pH 8.0, 37°C, mutant enzyme Y92F); 8.9 mM-1 s-1 for [histone H3 K9 peptide]-N6-acetyl-L-lysine (pH 8.0, 37°C, wild-type enzyme)
Function: malfunction (CobB knockout cells show slightly increased acetylation levels and succinylation levels relative to the wild type cells)
Variants: R95M (desuccinylation decreases about 100fold, deacetylation decreases about 3fold); Y92F (desuccinylation decreases about 42fold, deacetylation decreases about 3fold)
pH optimum: 8 (assay at)
Temperature optimum: 37 °C (assay at)
Cloning: wild-type enzyme and active site mutants Y92F and R95M

Park, J.; Chen, Y.; Tishkoff, D.X.; Peng, C.; Tan, M.; Dai, L.; Xie, Z.; Zhang, Y.; Zwaans, B.M.; Skinner, M.E.; Lombard, D.B.; Zhao, Y. SIRT5-mediated lysine desuccinylation impacts diverse metabolic pathways (2013), Mol. Cell., 50, 919-930.
Organisms: Mus musculus
Protein: Sirt5 (Q8K2C6)
Natural substrates and products: NAD+ + [pyruvate dehydrogenase complex]-N6-succinyl-L-lysine -> nicotinamide + [pyruvate dehydrogenase complex]-L-lysine + O-succinyl-ADP-ribose (SIRT5 represses biochemical activity of, and cellular respiration through, the protein complex); NAD+ + [succinate dehydrogenase]-N6-succinyl-L-lysine -> nicotinamide + [succinate dehydrogenase]-L-lysine + O-succinyl-ADP-ribose (SIRT5 represses biochemical activity of, and cellular respiration through, the protein complex)
Substrates and products: NAD+ + [pyruvate dehydrogenase complex]-N6-succinyl-L-lysine -> nicotinamide + [pyruvate dehydrogenase complex]-L-lysine + O-succinyl-ADP-ribose; NAD+ + [succinate dehydrogenase]-N6-succinyl-L-lysine -> nicotinamide + [succinate dehydrogenase]-L-lysine + O-succinyl-ADP-ribose
Function: physiological function (SIRT5 is a central regulator of Lys succinylation in mammalian cells)
Localisation: mitochondrion (SIRT5 is present both mitochondrially and extramitochondrially); nucleus (a very small amount of SIRT5 is detected in the nuclear fraction)
Names used: SIRT5

Li, R.; Gu, J.; Chen, Y.Y.; Xiao, C.L.; Wang, L.W.; Zhang, Z.P.; Bi, L.J.; Wei, H.P.; Wang, X.D.; Deng, J.Y.; Zhang, X.E. CobB regulates Escherichia coli chemotaxis by deacetylating the response regulator CheY (2010), Mol. Microbiol., 76, 1162-1174.
Organisms: Escherichia coli, Escherichia coli W3110 / ATCC 27325
Protein: strain W3110 is a K12 derivative that is wild-type for chemotaxis [Escherichia coli, Escherichia coli W3110 / ATCC 27325]
Natural substrates and products: NAD+ + [response regulator CheY]-N6-acetyl-L-lysine -> nicotinamide + [response regulator CheY]-L-lysine + 2'-O-acetyl-ADP-ribose (the enzyme regulates chemotaxis of Escherichia coli by deacetylating CheY) [Escherichia coli, Escherichia coli W3110 / ATCC 27325]
Substrates and products: NAD+ + [response regulator CheY]-N6-acetyl-L-lysine -> nicotinamide + [response regulator CheY]-L-lysine + 2'-O-acetyl-ADP-ribose [Escherichia coli, Escherichia coli W3110 / ATCC 27325]
Function: physiological function (the enzyme regulates chemotaxis of Escherichia coli by deacetylating CheY) [Escherichia coli]
Names used: CobB [Escherichia coli]

Lima, B.P.; Antelmann, H.; Gronau, K.; Chi, B.K.; Becher, D.; Brinsmade, S.R.; Wolfe, A.J. Involvement of protein acetylation in glucose-induced transcription of a stress-responsive promoter (2011), Mol. Microbiol., 81, 1190-1204.
Organisms: Escherichia coli
Natural substrates and products: it is proposed that YfiQ and CobB catalyze the reversible acetylation of a protein that mediates carbon-induced cpxP transcription
Function: metabolism (overexpression of CobB reduces the 6fold glucose-dependent induction to a more modest 3fold induction); metabolism (the Gcn5-like acetyltransferase YfiQ and the sirtuin deacetylase CobB play crucial roles in the transcription regulation of the periplasmic stress-responsive promoter cpxP when cells of Escherichia coli grow in the presence of glucose, an environment that induces protein acetylation)
Names used: CobB

Lutz, M.I.; Milenkovic, I.; Regelsberger, G.; Kovacs, G.G. Distinct patterns of sirtuin expression during progression of Alzheimer's disease (2014), Neuromolecular Med., 16, 405-414.
Organisms: Homo sapiens
Protein: SIRT5 (Q9NXA8)
Expression: up-regulated (expression of SIRT5 increases during the progression of Alzheimers disease)
Names used: SIRT5; sirtuin 5

Thao, S.; Chen, C.S.; Zhu, H.; Escalante-Semerena, J.C. Nepsilon-lysine acetylation of a bacterial transcription factor inhibits its DNA-binding activity (2010), PLoS One, 5, e15123.
Organisms: Escherichia coli
Protein: cobB (P75960)
Natural substrates and products: NAD+ + [RcsB protein]-N6-acetyl-L-lysine180 -> nicotinamide + [RcsB protein]-L-lysine180 + 2'-O-acetyl-ADP-ribose (reversible Nepsilon-Lys acetylation of transcription factors is a mode of regulation of gene expression used by all cells)
Substrates and products: NAD+ + [RcsB protein]-N6-acetyl-L-lysine180 -> nicotinamide + [RcsB protein]-L-lysine180 + 2'-O-acetyl-ADP-ribose
Function: metabolism (reversible Nepsilon-Lys acetylation of transcription factors is a mode of regulation of gene expression used by all cells)
Names used: CobB; NAD+-dependent sirtuin deacetylase

Fischer, F.; Gertz, M.; Suenkel, B.; Lakshminarasimhan, M.; Schutkowski, M.; Steegborn, C. Sirt5 deacylation activities show differential sensitivities to nicotinamide inhibition (2012), PLoS One, 7, e45098.
Organisms: Homo sapiens
Protein: SIRT5 (Q9NXA8)
Substrates and products: NAD+ + benzoyl-RGVL(N6-succinyl)KEYGV-amide -> nicotinamide + benzoyl-RGVLKEYGV-amide + 2'-O-acetyl-ADP-ribose (carbamoyl phosphate synthetase 1 Lys527 peptide); NAD+ + FKRGVL(N6-acetyl)KEYGVKV -> nicotinamide + FKRGVLKEYGVKV + 2'-O-acetyl-ADP-ribose (carbamoyl phosphate synthetase 1 Lys527 peptide); NAD+ + TRSG(N6-acetyl)KVMR -> nicotinamide + TRSGKVMR + 2'-O-acetyl-ADP-ribose (peptide based on an acetyl-CoA synthetase 2 acetylation site)
Inhibitors (-): nicotinamide (nicotinamide inhibition of Sirt5-dependent deacetylation features weak substrate-dependence but requires high, nonphysiological nicotinamide concentrations. The insensitivity of Sirt5 to physiological nicotinamide concentrations is due to a lack of non-competitive inhibition via base exchange, and the inhibition observed at very high nicotinamide concentrations is likely caused by competition with NAD+)
IC50: 0.021 mM for nicotinamide (pH 7.8, 37°C, substrate: benzoyl-RGVL(succK)EYGV-amide); 0.7 mM for nicotinamide (pH 7.8, 37°C, substrate: TRSG(acK)VMR); 1.6 mM for nicotinamide (pH 7.8, 37°C, substrate: FKRGVL(acK)EYGVKV)
Variants: R105L (mutant retains wild-type deacetylation activity and partially gains Sirt3-like nicotinamide sensitivity (IC50: 0.189 mM))
pH optimum: 7.8 (assay at)
Temperature optimum: 37 °C (assay at)
Names used: SIRT5

Gertz, M.; Nguyen, G.T.; Fischer, F.; Suenkel, B.; Schlicker, C.; Fränzel, B.; Tomaschewski, J.; Aladini, F.; Becker, C.; Wolters, D.; Steegborn, C. A molecular mechanism for direct sirtuin activation by resveratrol (2012), PLoS One, 7, e49761.
Organisms: Homo sapiens
Protein: SIRT5 (Q9NXA8)
Activators (+): piceatannol (stimulates EC50: 0.07 mM); resveratrol (0.2 mM resveratrol can stimulate the Sirt5 deacetylase activity against the fluorophore-modified peptide substrate Fluor-de-Lys)
Inhibitors (-): fisetin
Crystal structure: crystal structure of Sirt5 in complex with fluor-de-Lys peptide and resveratrol and crystal structure of Sirt5 in complex with fluor-de-Lys peptide and piceatannol
Cloning: expression in Escherichia coli
Names used: SIRT5

Ringel, A.E.; Roman, C.; Wolberger, C. Alternate deacylating specificities of the archaeal sirtuins Sir2Af1 and Sir2Af2 (2014), Protein Sci., 23, 1686-1697.
Organisms: Archaeoglobus fulgidus, Escherichia coli
Protein: cobB1 (O28597) [Archaeoglobus fulgidus]
Substrates and products: NAD+ + KGLGKGGA(N6-acetyl)KRHRKW -> nicotinamide + KGLGKGGAKRHRKW + 2'-O-acetyl-ADP-ribose (the rate of desuccinylation is 2.3fold faster than the rate of deacetylation) [Escherichia coli]; NAD+ + KGLGKGGA(N6-acetyl)KRHRKW -> nicotinamide + KGLGKGGAKRHRKW + 2'-O-acetyl-ADP-ribose (the rate of desuccinylation is about 5fold faster than the rate of deacetylation) [Archaeoglobus fulgidus]; NAD+ + KGLGKGGA(N6-butyryl)KRHRKW -> nicotinamide + KGLGKGGAKRHRKW + 2'-O-butyryl-ADP-ribose (the rate of desuccinylation is 5.8fold faster than the rate of deburyrylation) [Escherichia coli]; NAD+ + KGLGKGGA(N6-butyryl)KRHRKW -> nicotinamide + KGLGKGGAKRHRKW + 2'-O-butyryl-ADP-ribose (the rate of desuccinylation is about 10fold faster than the rate of debutyrylation) [Archaeoglobus fulgidus]; NAD+ + KGLGKGGA(N6-propionyl)KRHRKW -> nicotinamide + KGLGKGGAKRHRKW + 2'-O-propionyl-ADP-ribose (the rate of desuccinylation is 3.8fold faster than the rate of depropionylation) [Escherichia coli]; NAD+ + KGLGKGGA(N6-propionyl)KRHRKW -> nicotinamide + KGLGKGGAKRHRKW + 2'-O-propionyl-ADP-ribose (the rate of desuccinylation is about 5fold faster than the rate of depropionylation) [Archaeoglobus fulgidus]; NAD+ + KGLGKGGA(N6-succinyl)KRHRKW -> nicotinamide + KGLGKGGAKRHRKW + 2'-O-succinyl-ADP-ribose (the rate of desuccinylation is 2.3fold faster than the rate of deacetylation) [Escherichia coli]; NAD+ + KGLGKGGA(N6-succinyl)KRHRKW -> nicotinamide + KGLGKGGAKRHRKW + 2'-O-succinyl-ADP-ribose (the rate of desuccinylation is about 5fold faster than the rate of deacetylation) [Archaeoglobus fulgidus]
pH optimum: 8 (assay at) [Escherichia coli, Archaeoglobus fulgidus]
Temperature optimum: 37 °C (assay at) [Escherichia coli]; 50 °C (assay at) [Archaeoglobus fulgidus]
Crystal structure: vapor diffusion at 20°C, crystal structure of the enzyme bound to KGLGKGGA(N6-succinyl)KRHRKW [Archaeoglobus fulgidus]
Names used: CobB [Escherichia coli]; Sir2Af1 [Archaeoglobus fulgidus]

Pacella-Ince, L.; Zander-Fox, D.L.; Lane, M. Mitochondrial SIRT5 is present in follicular cells and is altered by reduced ovarian reserve and advanced maternal age (2014), Reprod. Fertil. Dev., 26, 1072-1083.
Organisms: Homo sapiens
Protein: SIRT5 (Q9NXA8)
Function: physiological function (SIRT5 is involved in influencing oocyte quality and in-vitro-fertilisation outcomes)
Expression: down-regulated (women with reduced ovarian reserve or advanced maternal age have decreased SIRT5 mRNA, protein and desuccinylation activity in granulosa and cumulus cells)
Localisation: mitochondrion
Application: medicine (SIRT5 is involved in influencing oocyte quality and in-vitro-fertilisation outcomes)
Names used: SIRT5; sirtuin 5

Du, J.; Zhou, Y.; Su, X.; Yu, J.J.; Khan, S.; Jiang, H.; Kim, J.; Woo, J.; Kim, J.H.; Choi, B.H.; He, B.; Chen, W.; Zhang, S.; Cerione, R.A.; Auwerx, J.; Hao, Q.; Lin, H. Sirt5 is a NAD-dependent protein lysine demalonylase and desuccinylase (2011), Science, 334, 806-809.
Organisms: Homo sapiens, Mus musculus
Protein: SIRT5 (Q9NXA8) [Homo sapiens]; Sirt5 (Q8K2C6) [Mus musculus]
Natural substrates and products: NAD+ + [carbamoyl phosphate synthase 1]-N6-succinyl-L-lysine -> nicotinamide + [carbamoyl phosphate synthase 1]-L-lysine + 2'-O-succinyl-ADP ribose (deletion of Sirt5 in mice increases the level of succinylation on carbamoyl phosphate synthase 1) [Mus musculus]; NAD+ + [protein]-N6-malonyl-L-lysine -> nicotinamide + [protein]-L-lysine + 2'-O-malonyl-ADP-ribose [Homo sapiens]; NAD+ + [protein]-N6-succinyl-L-lysine -> nicotinamide + [protein]-L-lysine + 2'-O-succinyl-ADP-ribose (protein lysine succinylation may represent a posttranslational modification that can be reversed by Sirt5 in vivo. Lysine succinylation occurs on several mammalian proteins) [Homo sapiens]
Substrates and products: catalytic efficiency (kcat/Km) of Sirt5 with the histone H3K9 acetyl peptide is about 500fold lower than that of Sirt1. Sirtuin 5 has only weak deacetylase activity. Difference in substrate specificity is probably due to a larger hydrophobic pocket with 2 residues (Tyr102 and Arg105) that bind to malonylated and succinylated substrates and define the specificity [Homo sapiens]; NAD+ + KQTAR(N6-malonyl)KSTGGWW -> nicotinamide + KQTARKSTGGWW + 2'-O-malonyl-ADP-ribose (histone H3K9 malonyl peptide) [Homo sapiens]; NAD+ + KQTAR(N6-succinyl)KSTGGWW -> nicotinamide + KQTARKSTGGWW + 2'-O-succinyl-ADP-ribose (histone H3K9 succinyl peptide) [Homo sapiens]; NAD+ + KTRSG(N6-malonyl)KVMRRWW -> nicotinamide + KTRSGKVMRRWW + 2'-O-malonyl-ADP-ribose [Homo sapiens]; NAD+ + KTRSG(N6-succinyl)KVMRRWW -> nicotinamide + KTRSGKVMRRWW + 2'-O-succinyl-ADP-ribose (ACS2 Lys628 peptide) [Homo sapiens]; NAD+ + SGASE(N6-malonyl)KDIVHSGWW -> nicotinamide + SGASEKDIVHSGWW + 2'-O-malonyl-ADP-ribose [Homo sapiens]; NAD+ + SGASE(N6-succinyl)KDIVHSGWW -> nicotinamide + SGASEKDIVHSGWW + 2'-O-succinyl-ADP-ribose (glutamate dehydrogenase Lys503 peptide) [Homo sapiens]
KM: 0.0058 mM for KQTAR(N6-malonyl)KSTGGWW (pH 7.5, 37°C) [Homo sapiens]; 0.0061 mM for KQTAR(N6-succinyl)KSTGGWW (pH 7.5, 37°C) [Homo sapiens]; 0.0087 mM for SGASE(N6-succinyl)KDIVHSGWW (pH 7.5, 37°C) [Homo sapiens]; 0.014 mM for SGASE(N6-malonyl)KDIVHSGWW (pH 7.5, 37°C) [Homo sapiens]; 0.15 mM for KTRSG(N6-succinyl)KVMRRWW (pH 7.5, 37°C) [Homo sapiens]; 0.45 mM for KTRSG(N6-malonyl)KVMRRWW (pH 7.5, 37°C) [Homo sapiens]
kcat: 0.014 s-1 for SGASE(N6-succinyl)KDIVHSGWW (pH 7.5, 37°C) [Homo sapiens]; 0.025 s-1 for KQTAR(N6-malonyl)KSTGGWW (pH 7.5, 37°C) [Homo sapiens]; 0.028 s-1 for SGASE(N6-malonyl)KDIVHSGWW (pH 7.5, 37°C) [Homo sapiens]; 0.037 s-1 for KQTAR(N6-succinyl)KSTGGWW (pH 7.5, 37°C) [Homo sapiens]; 0.079 s-1 for KTRSG(N6-succinyl)KVMRRWW (pH 7.5, 37°C) [Homo sapiens]; 0.268 s-1 for KTRSG(N6-malonyl)KVMRRWW (pH 7.5, 37°C) [Homo sapiens]
kcat/KM: 0.52 mM-1 s-1 for KTRSG(N6-succinyl)KVMRRWW (pH 7.5, 37°C) [Homo sapiens]; 0.6 mM-1 s-1 for KTRSG(N6-malonyl)KVMRRWW (pH 7.5, 37°C) [Homo sapiens]; 1.6 mM-1 s-1 for SGASE(N6-succinyl)KDIVHSGWW (pH 7.5, 37°C) [Homo sapiens]; 2 mM-1 s-1 for SGASE(N6-malonyl)KDIVHSGWW (pH 7.5, 37°C) [Homo sapiens]; 4.3 mM-1 s-1 for KQTAR(N6-malonyl)KSTGGWW (pH 7.5, 37°C) [Homo sapiens]; 6.1 mM-1 s-1 for KQTAR(N6-succinyl)KSTGGWW (pH 7.5, 37°C) [Homo sapiens]
Function: malfunction (deletion of Sirt5 in mice increases the level of succinylation on carbamoyl phosphate synthase 1) [Mus musculus]; physiological function (protein lysine succinylation may represent a posttranslational modification that can be reversed by Sirt5) [Mus musculus]
Variants: H158Y (mutation significantly increases the Km for desuccinylation) [Homo sapiens]; R105M (mutation significantly increases the Km for desuccinylation) [Homo sapiens]; Y102F (mutation significantly increases the Km for desuccinylation) [Homo sapiens]
pH optimum: 7.5 (assay at) [Homo sapiens]
Temperature optimum: 37 °C (assay at) [Homo sapiens]
Crystal structure: crystal structure of Sirt5 in complex with a thioacetyl peptide is obtained, The corresponding acetyl peptide could not be crystallized with Sirt5 [Homo sapiens]
Names used: SIRT5 [Homo sapiens, Mus musculus]; sirtuin 5 [Homo sapiens, Mus musculus]

Schuetz, A.; Min, J.; Antoshenko, T.; Wang, C.L.; Allali-Hassani, A.; Dong, A.; Loppnau, P.; Vedadi, M.; Bochkarev, A.; Sternglanz, R.; Plotnikov, A.N. Structural basis of inhibition of the human NAD+-dependent deacetylase SIRT5 by suramin (2007), Structure, 15, 377-389.
Organisms: Homo sapiens
Protein: SIRT5 (Q9NXA8)
Substrates and products: NAD+ + [chicken histone]-N6-acetyl-L-lysine -> nicotinamide + [chicken histone]-L-lysine + 2'-O-acetyl-ADP-ribose (chemically acetylated chicken histone. Less activity toward chemically acetylated bovine serum albumin and monoacetylated histone H4 (K16 and K8). No activity is observed with monoacetylated histone K5 and K12 histone H4 peptides)
Inhibitors (-): suramin (suramin binds into the NAD+-, the product-, and the substrate-binding site)
IC50: 0.022 mM for suramin (pH and temperature not specified in the publication)
Crystal structure: hanging drop vapor-diffusion method at 20°C. Crystal structures of SIRT5 in complex with ADP-ribose, and crystal structures of SIRT5 bound to suramin
Names used: SIRT5

Lu, W.; Zuo, Y.; Feng, Y.; Zhang, M. SIRT5 facilitates cancer cell growth and drug resistance in non-small cell lung cancer (2014), Tumour Biol., 35, 10699-10705.
Organisms: Homo sapiens
Protein: SIRT5 (Q9NXA8)
Function: malfunction (SIRT5 knockdown represses lung cancer cell growth and transformation in vitro and in vivo. SIRT5 knockdown makes lung cancer cells more sensitive to drug (cis-diamminedichloroplatinum, 5-fluorouracil or bleomycin) treatment in vitro and in vivo. Nrf2, which is a core transcription factor for lung cancer growth and drug resistance, is a target of SIRT5); metabolism (SIRT5 is a protein responsible for growth and drug resistance in human non-small cell lung cancer cells)
Localisation: mitochondrion
Source tissue: non-small cell lung cancer cell (SIRT5 is overexpressed in human non-small cell lung cancer cells, high expression of SIRT5 predicts poor survival)
Application: medicine (SIRT5 may serve as a potential prognostic factor and drug target for intervention in non-small cell lung cancer. SIRT5 is overexpressed in human non-small cell lung cancer cells, high expression of SIRT5 predicts poor survival. SIRT5 knockdown makes lung cancer cells more sensitive to drug (cis-diamminedichloroplatinum, 5-fluorouracil or bleomycin) treatment in vitro and in vivo. Nrf2, which is a core transcription factor for lung cancer growth and drug resistance, is a target of SIRT5)
Names used: SIRT5

Wang, Y.; Zhu, Y.; Xing, S.; Ma, P.; Lin, D. SIRT5 prevents cigarette smoke extract-induced apoptosis in lung epithelial cells via deacetylation of FOXO3 (2015), Cell Stress Chaperones, 20, 805-810.
Organisms: Homo sapiens
Natural substrates and products: NAD+ + [forkhead box O3]-N6-acetyl-L-lysine -> nicotinamide + [forkhead box O3]-L-lysine + 2'-O-acetyl-ADP-ribose (the enzyme deacetylates FOXO3 at K271 and K290)
Function: physiological function (the enzyme prevents cigarette smoke extract-induced apoptosis in lung epithelial cells via deacetylation of FOXO3)
Expression: up-regulated (cigarette smoke extract induces the enzyme)
Source tissue: A-549 cell; lung epithelial cell
Names used: NAD+-dependent protein deacetylase; nicotinamide adenine dinucleotide-dependent protein deacetylase; SIRT5

Zhou, L.; Wang, F.; Sun, R.; Chen, X.; Zhang, M.; Xu, Q.; Wang, Y.; Wang, S.; Xiong, Y.; Guan, K.L.; Yang, P.; Yu, H.; Ye, D. SIRT5 promotes IDH2 desuccinylation and G6PD deglutarylation to enhance cellular antioxidant defense (2016), EMBO Rep., 17, 811-822.
Organisms: Mus musculus
Natural substrates and products: NAD+ + [glucose-6-phosphate dehydrogenase]-N6-acetyl-L-lysine -> nicotinamide + [glucose-6-phosphate dehydrogenase]-L-lysine + 2'-O-acetyl-ADP-ribose; NAD+ + [isocitrate dehydrogenase 2]-N6-acetyl-L-lysine -> nicotinamide + [isocitrate dehydrogenase 2]-L-lysine + 2'-O-acetyl-ADP-ribose
Function: malfunction (knockdown or knockout of the enzyme leads to high levels of cellular reactive oxygen species. SIRT5 inactivation leads to the inhibition of isocitrate dehydrogenase 2 and glucose-6-phosphate dehydrogenase, thereby decreasing NADPH production, lowering GSH, impairing the ability to scavenge ROS, and increasing cellular susceptibility to oxidative stress)
Expression: the enzyme expression is not affected by chemical oxidant treatment
Source tissue: MEF cell
Names used: SIRT5

Roessler, C.; Tueting, C.; Meleshin, M.; Steegborn, C.; Schutkowski, M. A novel continuous assay for the deacylase sirtuin 5 and other deacetylases (2015), J. Med. Chem., 58, 7217-7223.
Organisms: Homo sapiens
Protein: SIRT5 (Q9NXA8)
Substrates and products: NAD+ + [carbamoyl phosphate synthetase 1 derived glutarylated peptide]-N6-acetyl-L-lysine -> nicotinamide + [carbamoyl phosphate synthetase 1 derived glutarylated peptide]-L-lysine + 2'-O-acetyl-ADP-ribose
Cofactors: NAD+ (dependent on)
Names used: SIRT5; sirtuin 5

Nishida, Y.; Rardin, M.J.; Carrico, C.; He, W.; Sahu, A.K.; Gut, P.; Najjar, R.; Fitch, M.; Hellerstein, M.; Gibson, B.W.; Verdin, E. SIRT5 regulates both cytosolic and mitochondrial protein malonylation with glycolysis as a major target (2015), Mol. Cell, 59, 321-332.
Organisms: Mus musculus
Protein: Sirt5 (Q8K2C6)
Natural substrates and products: NAD+ + [protein]-N6-malonyl-L-lysine -> nicotinamide + [protein]-L-lysine + 2'-O-malonyl-ADP-ribose; NAD+ + [protein]-N6-succinyl-L-lysine -> nicotinamide + [protein]-L-lysine + 2'-O-succinyl-ADP-ribose
Substrates and products: NAD+ + [glyceraldehyde-3-phosphate dehydrogenase]-N6-malonyl-L-lysine -> nicotinamide + [glyceraldehyde-3-phosphate dehydrogenase]-L-lysine + 2'-O-malonyl-ADP-ribose
Source tissue: brain; heart; hepatocyte; kidney; lung; pancreas
Variants: H158Y (catalytically inactive)
Names used: NAD+-dependent protein deacetylase; nicotinamide adenine dinucleotide-dependent protein deacetylase; SIRT5

Yu, J.; Haldar, M.; Mallik, S.; Srivastava, D.K. Role of the substrate specificity-defining residues of human SIRT5 in modulating the structural stability and inhibitory features of the enzyme (2016), PLoS ONE, 11, e0152467.
Organisms: Homo sapiens
Protein: SIRT5 (Q9NXA8)
Natural substrates and products: NAD+ + [protein]-N6-acetyl-L-lysine -> nicotinamide + [protein]-L-lysine + 2'-O-acetyl-ADP-ribose (weak deacetylase activity); NAD+ + [protein]-N6-succinyl-L-lysine -> nicotinamide + [protein]-L-lysine + 2'-O-succinyl-ADP-ribose (strong succinylase activity)
Substrates and products: NAD+ + Ac-Suc-L-Lys-7-amido-4-methylcoumarin -> nicotinamide + ?; NAD+ + Fluor-de-Lys -> nicotinamide + ?
Inhibitors (-): Isonicotinamide; not inhibited by EX527 (i.e. 6-chloro-2,3,4,9-tetrahydro-1H-carbazole-1-carboxamide); nicotinamide (competitive inhibition)
Ki: 0.0175 mM for nicotinamide (wild type enzyme, at pH 8.0 and 25°C)
IC50: 0.0111 mM for Isonicotinamide (wild type enzyme, with 0.05 mM NAD+, at 8.0 pH and 25°C); 0.0347 mM for Isonicotinamide (wild type enzyme, at 8.0 pH and 25°C)
KM: 0.069 mM for NAD+ (wild type enzyme, with [protein]-N6-succinyl-L-lysine as cosubstrate, at 8.0 pH and 25°C); 0.29 mM for [protein]-N6-succinyl-L-lysine (wild type enzyme, at 8.0 pH and 25°C); 0.321 mM for NAD+ (mutant enzyme Y102A, with [protein]-N6-succinyl-L-lysine as cosubstrate, at 8.0 pH and 25°C); 0.388 mM for [protein]-N6-succinyl-L-lysine (mutant enzyme Y102A/R105I, at 8.0 pH and 25°C); 0.609 mM for NAD+ (mutant enzyme R105I, with [protein]-N6-acetyl-L-lysine as cosubstrate, at 8.0 pH and 25°C); 0.72 mM for [protein]-N6-acetyl-L-lysine (mutant enzyme Y102A, at 8.0 pH and 25°C); 1.194 mM for NAD+ (mutant enzyme Y102A/R105I, with [protein]-N6-acetyl-L-lysine as cosubstrate, at 8.0 pH and 25°C); 1.605 mM for NAD+ (mutant enzyme Y102A, with [protein]-N6-acetyl-L-lysine as cosubstrate, at 8.0 pH and 25°C); 1.658 mM for [protein]-N6-succinyl-L-lysine (mutant enzyme R105I, at 8.0 pH and 25°C)
kcat: 0.000026 s-1 for [protein]-N6-succinyl-L-lysine (mutant enzyme Y102A/R105I, at 8.0 pH and 25°C); 0.000026 s-1 for NAD+ (mutant enzyme Y102A/R105I, with [protein]-N6-acetyl-L-lysine as cosubstrate, at 8.0 pH and 25°C); 0.000066 s-1 for [protein]-N6-acetyl-L-lysine (mutant enzyme Y102A, at 8.0 pH and 25°C); 0.000122 s-1 for NAD+ (mutant enzyme R105I, with [protein]-N6-acetyl-L-lysine as cosubstrate, at 8.0 pH and 25°C); 0.000274 s-1 for [protein]-N6-succinyl-L-lysine (mutant enzyme R105I, at 8.0 pH and 25°C); 0.000274 s-1 for NAD+ (mutant enzyme Y102A, with [protein]-N6-succinyl-L-lysine as cosubstrate, at 8.0 pH and 25°C); 0.04 s-1 for [protein]-N6-succinyl-L-lysine (wild type enzyme, at 8.0 pH and 25°C); 0.04 s-1 for NAD+ (wild type enzyme, with [protein]-N6-succinyl-L-lysine as cosubstrate, at 8.0 pH and 25°C)
Variants: R105L (the mutant enzyme favores the deacetylase reaction over the desuccinylation reaction); Y102A (the mutant enzyme catalyzes both deacetylation and desuccinylation reactions with comparable efficiencies); Y102A/R105I (the mutant enzyme favores the deacetylase reaction over the desuccinylation reaction)
Thermal stability: 52.9 °C (melting temperature)
Cloning: expressed in Escherichia coli BL21(DE3) cells
Purification: HisTrap column chromatography and Hitrap column chromatography
Names used: SIRT5